Chloroprene
Mus musculus, Comparative Toxicogenomics Database, MeSH D002737

Chloroprene results in decreased expression of mRNA:
- AB124611, Acap1, Ackr4, Acoxl, Adamts1, Adcy7, Adgre4, Adgrg6, Adrb3, Afap1l2, Aif1, Akap12, Ampd2, Ankrd37, Anxa6, Apln, Aplnr, Apoc2, Apold1, Ar, Arhgap15, Arhgap28, Arhgap4, Arhgap9, Arhgdib, Arl15, Armc8, Armcx2, Arsj, Atf3, Atp8b1, B3gnt5, B3gnt9, Bank1, Bcl11a, Bcl11b, Bcl2, Bcl6b, Bex2, Blk, Blnk, Bmp5, Bmper, Btla, C1qtnf2, Cacna1c, Cacna1d, Calhm5, Calhm6, Camkk2, Card11, Cass4, Ccl5, Ccn1, Ccn4, Ccn5, Ccr2, Ccr5, Ccr7, Ccr9, Cd19, Cd2, Cd22, Cd244a, Cd247, Cd28, Cd300a, Cd300lb, Cd37, Cd38, Cd3d, Cd3g, Cd40, Cd48, Cd5, Cd52, Cd53, Cd69, Cd72, Cd79a, Cd79b, Cd83, Cd8a, Cd8b1, Cdh11, Cdh2, Cdkn2c, Cenpa, Ch25h, Ciita, Cklf, Clec7a, Clmp, Cmklr1, Cmtm3, Cnr1, Col3a1, Col5a1, Col5a2, Coro1a, Cpm, Csf3r, Cthrc1, Ctsc, Ctsw, Cttnbp2, Cxcl1, Cxcl12, Cxcl15, Cxcr4, Cxcr5, Cyp4f18, Cyp51, Cysltr1, Cyth4, Dab2, Dach1, Dapl1, Dbp, Dgkg, Dgkz, Dlc1, Dock4, Dpysl3, Dusp1, Ebf1, Efhd1, Egfl6, Egr1, Egr2, Egr3, Elovl1, Emilin2, Emp3, Entrep1, Eomes, Epb41l5, Epha4, Epsti1, Esm1, Ets1, Etv5, Eva1a, Evi2a, Evi2b, Evl, Exoc3l4, Fabp1, Fam20a, Fat4 (PMID 23125180)
- Fblim1, Fbn1, Fcer2a, Fcgr1, Fcmr, Fcrl1, Fcrla, Fgf18, Fgfr4, Fgr, Flrt3, Fn1, Fos, Foxf2, Fpr2, Fus, Fyb1, Fzd2, G0s2, Gabpb1, Gata5, Gbp2b, Gbp2, Gbp3, Gbp6, Gbp8, Gdnf, Gem, Gfod1, Gfra2, Gimap3, Gimap4, Gimap7, Gja1, Gja4, Glipr2, Gng2, Gpr171, Gpr18, Gpr183, Gpr34, Gpr65, Gpsm2, Grem2, Gsap, Gucy1a1, Gyg1, Gzma, H2-Aa, H2-Ab1, H2-DMa, H2-DMb2, H2-Oa, H2-Ob, H2-Q7, H2-T24, Hck, Hcls1, Hdac9, Hic1, Hivep3, Hlx, Hmcn1, Hmgcs1, Hnrnpl, Hnrnpu, Hoxa1, Hoxa2, Hoxa4, Hpcal4, Hykk, Id2, Idi1, Ifi203, Ifi27l2a, Ifi44, Ifi47, Ifitm6, Ifnar2, Igf1, Igfbp3, Ighm, Ighv14-2, Igk, Igkv8-30, Iglv1, Iigp1, Ikzf1, Ikzf3, Il10ra, Il12a, Il16, Il1b, Il2rg, Il33, Ipcef1, Irag2, Irf8, Irs1, Itga4, Itgal, Itgam, Itgb6, Itgb7, Itk, Junb, Kdelr3, Kif21b, Kif22, Kif26b, Klra7, Klra8, Klrc1, Klrd1, Klrk1, Krtap17-1, Lbh, Lck, Lcp2, Limd2, Lmo2, Loxl1, Lpcat1, Lrat, Lrp2, Lrrc3b, Lrrc75a, Lrrc8c, Lrrn3, Lsp1, Ltb, Ly6d, Ly86, Maf, Marchf1, Mcc, Mcm5, Mef2c, Meg3, Meox2, Mex3b, Slc60a1, Mmp11, Mmp15, Mmp9, Mmrn2, Mndal, Mplkip, Mpzl1, Mrc2, Mreg (PMID 23125180)
- Ms4a1, Ms4a4b, Ms4a4c, Ms4a6b, Msl3l2, Mtss1, Mustn1, Mycn, Myct1, Myo10, Myo1e, Myo1f, Myo1g, Mzb1, Nav2, Ncald, Ncf4, Ncr1, Ndnf, Ndst1, Nectin3, Nedd9, Nipal1, Nkg7, Nphs2, Nr1d1, Nr4a1, Nrcam, Nrp2, Nrros, Nxpe4, P2ry10, P2ry6, Pabpc1, Paqr8, Parp3, Pcdh12, Pcdh18, Pcdh7, Pcsk5, Pde5a, Pde7b, Pdgfb, Pdzrn3, Phf11d, Piezo2, Pik3ap1, Pik3cd, Pilra, Pitpnc1, Pkib, Plac8, Plbd1, Pld4, Plekha6, Plk2, Plxdc1, Plxnd1, Pou2af1, Pphln1, Ppp1r3c, Prdm8, Prex1, Prf1, Prkcb, Prr5l, Prrx1, Psmb8, Psmb9, Pstpip1, Ptges, Ptgir, Ptpn6, Ptprc, Ptpre, Ptprk, Ptpro, Pycard, Ifi209, Rab27b, Rac2, Radil, Rap2a, Rasal3, Rasgrp1, Rasgrp3, Rbl1, Rbm12, Rbm3, Rflna, Rgs19, Rgs2, Rgs4, Rhof, Rhoh, Ripor2, Rnase6, Rnd1, Rnd3, Rnf144a, Rnf43, Robo2, Rrad, S100a4, S100a8, S100a9, S1pr2, S1pr3, S1pr5, Samhd1, Sash3, Satb1, Sc5d, Scd1, Scn3a, Scn3b, Scx, Sell, Selplg, Sema4d, Septin6, Serpina3g, Serpinh1, Sfpq, Sh2d1a, Sh2d4a, Sh3bp5, Sh3kbp1, Sh3rf2, Shisa2, SIGLEC5, Sik1, Sla, Slamf6, Slbp, Slc15a3, Slc1a1, Slc1a3, Slc22a3, Slc26a4, Slc27a3, Slc38a5, Slc39a8, Slc7a10, Slco4a1, Slco4c1, Slfn1, Slfn2, Snai2, Soat1 (PMID 23125180)
- Sox11, Sox17, Sox4, Sp100, Sp5, Spib, Spn, Spns2, Spon2, Spry4, Srpk3, St6galnac3, St6galnac4, St8sia2, Stap1, Stard4, Stat1, Sting1, Stk17b, Stx11, Synpo2, Szt2, Tardbp, Tbc1d10c, Tbx21, Tcra, Tcrb-J, Tet1, Tex11, Tfpi2, Tgfb2, Thbs1, Themis2, Thra, Tiam1, Tifab, Tinag, Tlcd5, Tlr1, Tmem119, Tmem132c, Tmem178, Tmem229b, Tmem26, Tmem88, Tmtc2, Tnc, Tnfaip8l2, Tnfrsf11b, Tnfrsf13b, Tnfrsf13c, Tnfrsf19, Tnfsf10, Tnfsf9, Traf3ip3, Trav9d-3, Treml4, Trim30a, Trpc6, Tspan15, Tspan18, Tspan32, Tubb2b, Ugcg, Upp1, Vav1, Vcam1, Vgll3, Was, Wdfy4, Wnt2, Wnt3a, Wnt7a, Wscd1, Ywhaz, Zbp1, Zeb2, Zfp346, Zfp462, Zfp521, Zfp58 (PMID 23125180)

Chloroprene results in increased expression of mRNA:
- Abca1, Abcb6, Abcc1, Abcc3, Abcg2, Acot1, Acox2, Acsm1, Acss2, Adamts15, Adgrl3, Adh7, Adm, Aff3, Afp, Agr2, Agr3, Agrp, Ak7, Ak8, Akr1b8, Akr1c14, Alas1, Aldh1a7, Aldh2, Aldh3a1, Ampd3, Angptl4, Angptl7, Anxa8, Aox1, Arg2, Arl4a, Armc3, Arrdc2, Arrdc3, Asgr1, Atp1b1, Atp2b2, Atp7b, Aurka, B3galnt2, Baiap2, Bcar3, Bcl2l1, Bdnf, Blvrb, Bmx, Bpifb1, Bspry, Calca, Calcrl, Calr3, Carmil1, Cbarp, Cbr1, Cbr3, Ccbe1, Cfap263, Ccdc141, Ccdc30, Ccdc71l, Ccdc85a, Ccdc89, Cfap184, Ccl20, Ccn2, Ccna1, Ccnb1, Ccnd3, Ccno, Ccny, Cd163, Cd55, Cdhr4, Cdk1, Cdkn1a, Cdkn1c, Ceacam1, Cebpd, Ces1d, Ces1e, Ces1f, Ces1g, Cetn4, Cfap144, Cfap52, Cilk1, Cks2, Clca1, Cldn4, Clip1, Clxn, Cnga2, Coro2a, Cpeb2, Creg1, Cry1, Cth, Cttnbp2nl, Ctxn1, Cxcl17, Cxcl5, Cyp1a1, Cyp1b1, Cyp39a1, Cys1, D16Ertd780e, D17H6S56E-5, D7Wsu130e, Dapk1, Ddhd2, Ddit4l, Deup1, Dmkn, Dnaaf1, Dnah2, Dnai2, Dnai3, Dnaja4, Dnajb1, Dnali1, Doc2b, Dock5, Dsg2, Dtna, Dync2i2, Dynlrb2, Dyrk3, E2f7, Ect2, Efcab12, Efhc1, Elmod1, Enkd1, Eno4, Entpd5, Epb41, Ephx1, Errfi1, Esd, Eva1c, Fam107a, Fam13a, Fam167a, Farp2, Fas, Fbxo31, Fbxo36, Fdx1 (PMID 23125180)
- Fetub, Ffar4, Fgfbp1, Fibin, Fkbp14, Fkbp5, Fmnl2, Fmo2, Fmo4, Foxj1, Foxo3, Foxq1, Frk, Fst, G6pdx, Gadd45g, Galnt15, Gata2, Gbe1, Gclc, Gclm, Gdf15, Gdpd1, Gdpd2, Ggt1, Ghrl, Glul, Gnmt, Gp2, Gprc6a, Gpt2, Gpx2, Grhl1, Gsr, Gss, Gsta2, Gsta3, Gsta4, Gstm1, Gstm3, Gsto1, H2ax, H60c, Hif3a, Hipk3, Hk2, Hmox1, Hpx, Hs3st6, Hsp90ab1, Hspa1a, Hspa1b, Hspa2, Hspa8, Hspb1, Hspb7, Hspe1, Htatip2, Idh1, Ifrd1, Igf2bp2, Ikbkg, Il36g, Iqcg, Itgb4, Itih2, Ivd, Jade2, Katnal2, Kcna6, Kcnip3, Kcnk1, Kif24, Kif2c, Klf10, Klf15, Klf9, Klhl29, Klhl32, Kndc1, Krt85, Lonrf3, Lox, Lpar1, Lpin1, Lpin2, Lrguk, Lrrc23, Lrrc51, Lrwd1, Lypd6b, Lyve1, Maff, Mafg, Map3k6, Mat2a, Mbd1, Mboat1, Mcf2l, Mctp1, Mdh1b, Saxo6, Mdm2, Meig1, Mertk, Mettl21e, Mgst2, Mlf1, Mn1, Morn5, Mpzl2, Mt1, Mt2, Mthfd1l, Mthfd2, Mtmr9, Mxd4, Mycl, Myrip, Nampt, Nebl, Nek2, Nfil3, Nmb, Nme5, Npr3, Nqo1, Odad3, Odad4, Omd, Oscp1, Osgin1, Papss2, Pdk4, Per1, Per2, Pex11a, Pgd, Pih1d2, Pir, Piwil4, Pknox2, Plat, Plcb4, Plekhf1, Plxna2, Pmaip1, Pnliprp1, Poc1a, Ppargc1a (PMID 23125180)
- Ppp1r36, Prdm5, Prmt8, Prodh, Prom1, Proser2, Prrg3, Psrc1, Pthlh, Ptp4a1, Pxylp1, Qsox1, Rab3c, Rab3d, Ramp3, Ranbp9, Rapgef4, Rapgef5, Rasd1, Rasl11a, Rassf6, Rbfox3, Reep6, Reg3g, Retnla, Rev1, Rgcc, Rhobtb1, Rhou, Rhov, Rida, Rin3, Rnf128, Rnf39, Ropn1l, Rora, Rorc, Rsph1, Rsph9, Samsn1, Saxo4, Scara5, Sdcbp2, Selenbp1, Sema7a, Serinc3, Serpina9, Sesn2, Sfn, Sgms1, Mnmip1, Shh, Shroom2, Six4, Slc10a6, Slc16a12, Slc19a2, Slc25a33, Slc2a1, Slc38a4, Slc40a1, Slc43a3, Slc4a4, Slc6a15, Slc6a2, Slc7a11, Slc7a5, Slco2a1, Sorbs1, Sox2, Spa17, Spag5, Spag8, Spata18, Spp1, Spsb1, Sptlc3, Sptssb, Srxn1, Steap1, Stil, Stk33, Stt3b, Styxl1, Sult1a1, Tat, Tbx1, Tcn2, Tdo2, Tecrl, Tef, Tekt1, Tekt4, Tff2, Timp4, Tinagl1, Tjp3, Tle1, Tmc7, Tmem107, Tmem212, Tmem54, Tmtc1, Tnfrsf21, Tnik, Tox2, Trarg1, Trp53inp1, Tsc22d3, Tsku, Tsnaxip1, Tspan11, Ttc29, Ttc39c, Ttc9, Txnrd1, Ube2c, Ube2t, Ubxn10, Uchl1, Ucp2, Ulk4, Usp2, Usp43, Vapb, Vav3, Vegfd, Wdpcp, Wee1, Wfdc3, Wfdc6a, Wipf3, Xdh, Zbtb16, Zc3h12c, Zfand4, Zmynd10, Zmynd12 (PMID 23125180)

Chloroprene affects the expression of mRNA:
- Cdc20, Ttll10 (PMID 23125180)

Chloroprene results in increased mutagenesis of gene:
- Hras (PMID 11397402)
- Kras (PMID 10223196)
